MNXR144580: reaction in the MetaNetX namespace

Reaction: UDP + Pentosans = UDP-beta-L-arabinopyranose
Not balanced or not checked.
Compounds:
- UDP (MNXM1102128; chebi:58223), C9H11N2O12P2, charge -3, SMILES O=C1C=CN([C@@H]2O[C@H](COP(=O)([O-])OP(=O)([O-])[O-])[C@@H](O)[C@H]2O)C(=O)N1
- Pentosans (MNXM12603; seedM:cpd12808)
- UDP-beta-L-arabinopyranose (MNXM1108369; chebi:61457), C14H20N2O16P2, charge -2, SMILES O=C1C=CN([C@@H]2O[C@H](COP(=O)([O-])OP(=O)([O-])O[C@H]3OC[C@H](O)[C@H](O)[C@H]3O)[C@@H](O)[C@H]2O)C(=O)N1

The same reaction in each source database:
- ModelSEED rxn06308: UDP-L-arabinose = UDP + Pentosans
